Regulator: oxaloacetate(2-)
Type: small molecule
Organism: Homo sapiens
Identifier: CHEBI:16452

Targets:
oxaloacetate(2-) (small molecule) up-regulates the quantity of 2-oxoglutarate(2-) (small molecule) as its precursor. PMID 26003525, PMID 31422819
oxaloacetate(2-) (small molecule) up-regulates the quantity of citrate(3-) (small molecule) as its precursor. PMID 3013232
oxaloacetate(2-) (small molecule) up-regulates the quantity of phosphonatoenolpyruvate (small molecule) as its precursor. PMID 30193097, PMID 24632615